MNXR100013: D-galactosyl-N-acylsphingosine exchange

Reaction: D-galactosyl-N-acylsphingosine (MNXM162408) [side 1] = D-galactosyl-N-acylsphingosine (MNXM162408) [side 2]
Mass and charge balanced. Transport between compartments.
Compounds:
- D-galactosyl-N-acylsphingosine (MNXM162408; biggM:galside_cho)

The same reaction in each source database:
- BiGG EX_galside_cho_e (D-galactosyl-N-acylsphingosine exchange): D-galactosyl-N-acylsphingosine [model boundary] = D-galactosyl-N-acylsphingosine [extracellular]
- BiGG GALSIDEtg_cho (Galactocerebroside intracellular transport): D-galactosyl-N-acylsphingosine [Golgi] = D-galactosyl-N-acylsphingosine [cytosol]
- BiGG GALSIDEtl_cho (Galactocerebroside intracellular transport): D-galactosyl-N-acylsphingosine [lysosome] = D-galactosyl-N-acylsphingosine [cytosol]
